Astn1 (MGI:MGI:1098567)
GO-CAM causal activity model. Organism: Mus musculus.

Annotated activities:
- Astn1 acts causally upstream of or within neuron migration [mutant phenotype: PMID 1821847]
- Astn1 acts causally upstream of or within locomotory behavior [mutant phenotype: PMID 11861479]
- Astn1 acts causally upstream of or within cell migration [mutant phenotype: PMID 11861479]
- Astn1 acts causally upstream of or within neuron cell-cell adhesion [direct assay: PMID 8602532]
- Astn1 acts causally upstream of or within cell-cell adhesion [mutant phenotype: PMID 11861479]
- Astn1 has protein binding; input Astn2 [physical interaction: PMID 20573900]
Other statements:
- Astn1 (located in endosome) [direct assay: PMID 20573900]
- Astn1 (located in external side of plasma membrane) [direct assay: PMID 20573900]
- Astn1 (located in membrane) [direct assay: PMID 20573900]